EC 3.4.23.16: HIV-1 retropepsin (BRENDA) (part 8 of 19)
Reaction: specific for a P1 residue that is hydrophobic, and P1' variable, but often Pro

Inhibitors (-) (continued):
- nelfinavir; Human immunodeficiency virus 1 [Clemente 2004, Surleraux 2005, Mimoto 2008, Altman 2008a, Mosebi 2008, Bihani 2009, Blackburn 2009, Genoni 2010, Chandra 2009, Li 2009, Bonini 2010, Nalam 2010, Kumar 2010, Hilton 2010, Rhee 2010, Lv 2017, De Gassart 2016]
- nelfinavir (IC50: 1.9 nM); Human immunodeficiency virus 1 [Tossi 2003]
- nelfinavir (computer simulation of comlex with HIV-1 protease); Human immunodeficiency virus 1 [Liu 2009]
- nelfinavir (in the HIV-1 protease sequence of viral variants resistant to the inhibitor nelfinavir, the mutations D30N and L90M appear frequently); Human immunodeficiency virus 1 [Kozisek 2007]
- nelfinavir (structural analyses of the subtype C protease bound to nelfinavir and indinavir showed that these inhibitors form similar interactions with the residues in the active site of subtype B and C proteases); Human immunodeficiency virus 1 [Coman 2008]
- nelfinavir (study on impact of active site region aspartyl residues 25 and 29 on the binding by differential scanning calorimetry); Human immunodeficiency virus 1 [Sayer 2008b]
- P27 peptide (i.e. PQITLRKKRRQRRRPPQVSFNFCTLNF. Incubation of mutant L10I/K45R/I54V/L63P/A71V/V82T/L90M/I93L with peptide leads to dose- and time-dependent formation of protease monomers, while incubation with a active-site inhibitor does not change the elution profile of the protease. The monomeric protease induced by P27 has fluorescent characteristics consistent with unfolded protein); Human immunodeficiency virus 1 [Davis 2009]
- pepstatin; Human immunodeficiency virus 1 [Waibel 2009]
- pepstatin A; Human immunodeficiency virus 1 [Komai 1997, Dunn 2004, El Dine 2009]
- Phe-Asp-Asp-Phe (with KARV-Nle-Phe(NO2)-EA-Nle-NH2 as substrate); Human immunodeficiency virus 1 [Louis 1998]
- Phe-Leu-Asp-Gly (product inhibition with Ac-RKILFLDG-NH2 as substrate); Human immunodeficiency virus 1 [Meek 1994]
- Phe-Leu-Asp-Gly-NH2 (product inhibition with Ac-SQNYFLDG-NH2 as substrate); Human immunodeficiency virus 1 [Meek 1994]
- phenoxyacetyl-Phe-PSI(S,R,S)[OH]-Phe-phenoxyacetyl (IC50: 0.017 mM); Human immunodeficiency virus 1 [Tossi 2003]
- phenoxyacetyl-Phe-PSI(S,S,S)[OH]-Phe-phenoxyacetyl (IC50: 0.005 mM); Human immunodeficiency virus 1 [Tossi 2003]
- phenyl N-[(1R,2S)-1-benzyl-2-hydroxy-3-[(4S)-4-methyl-1,1-dioxo-1,3,4,5-tetrahydro-2H-1lambda6,2-benzothiazepin-2-yl]propyl]carbamate; Human immunodeficiency virus 1 [Ganguly 2011]
- pyridin-3-ylmethyl [(5S,8S,9R,10R,11S,14S)-8,11-dibenzyl-9,10-dihydroxy-15-methyl-3,6,13-trioxo-5-(propan-2-yl)-1-(pyridin-3-yl)-2-oxa-4,7,12-triazahexadecan-14-yl]carbamate; Human immunodeficiency virus 1 [da Cunha 2009]
- pyridine-2-carboxylic acid (1-{1-benzyl-3-[3-benzyl-1-(2-hydroxy-5-methyl-cyclopentyl)-2-oxo-pyrrolidin-3-yl]-2-hydroxy-propylcarbamoyl}-2-methyl-propyl)-amide (IC50: 4.6 nM); Human immunodeficiency virus 1 [Vacca 1994]
- pyrrolidinemehylene diamine derivatives (binding mode of pyrrolidine-based aspartyl protease inhibitors: design, synthesis and crystal structure in complex with HIV protease, overview); Human immunodeficiency virus 1 [Specker 2006]
- QF34; Human immunodeficiency virus 1 [Li 2009]
- R-P-G-N-F-r-L-Q-S-R-P (substrate analogue, competitive inhibition of the HIV-1 protease, mimicks the pI-p6 cleavage site); Human immunodeficiency virus 1 [Tie 2005]
- R-V-L-r-F-E-A-Nle (substrate analogue peptide inhibitor); Human immunodeficiency virus 1 [Liu 2005]
- R-V-L-r-F-E-A-Nle (substrate analogue, competitive inhibition of the HIV-1 protease, mimicks the CA/p2 cleavage site); Human immunodeficiency virus 1 [Tie 2005]
- rac-(3S,4S)-N-[4-([4-amino-benzenesulfonyl-isobutyl-amino]-methyl)-pyrrolidin-3-ylmethyl]-N-benzyl-2-(2,6-dimethyl-phenoxy)-acetamide (IC50 is 0.0033 mM, binding structure analysis, modelling); Human immunodeficiency virus 1 [Specker 2006]
- rac-(3S,4S)-N-[4-([benzenesulfonyl-isobutyl-amino]-methyl)-pyrrolidin-3-ylmethyl]-N-benzyl-2-(2,6-dimethyl-phenoxy)-acetamide (IC50 is 0.0022 mM, binding structure analysis, modelling); Human immunodeficiency virus 1 [Specker 2006]
- rac-(3S,4S)-N-benzyl-2-(2,6-dimethyl-phenoxy)-N-4-[[(isobutyl-(toluene-4-sulfonyl)-amino)-methyl]-pyrrolidin-3-ylmethyl]-acetamide (IC50 is 0.0121 mM, binding structure analysis, modelling); Human immunodeficiency virus 1 [Specker 2006]
- renin inhibitors; Human immunodeficiency virus 1 [Blundell 1990]
- ritonavir; Human immunodeficiency virus 1 [Clemente 2004, Surleraux 2005, Shuman 2004, Coman 2008, Mimoto 2008, Altman 2008a, Kozisek 2007, Mosebi 2008, Blackburn 2009, Muratori 2009, Mahalingam 2010, Dirauf 2010, Nalam 2010, Hilton 2010, Ghosh 2011]
- ritonavir (HIV-1 pNL4-3 clones with a single V82L or I84V mutation are phenotypically resistant to A-790742 and ritonavir); Human immunodeficiency virus 1 [Dekhtyar 2008]
- ritonavir (IC50: 3 nM); Human immunodeficiency virus 1 [Tossi 2003]
- ritonavir (study on impact of active site region aspartyl residues 25 and 29 on the binding by differential scanning calorimetry); Human immunodeficiency virus 1 [Sayer 2008b]
- ritronavir; Human immunodeficiency virus 1 [Genoni 2010]
- RTLNLGL (IC50 is above 0.8 mM); Human immunodeficiency virus 1 [Schramm 1993]
- RVLrFEANle; Human immunodeficiency virus 1 [Agniswamy 2019]
- saquinavir; Human immunodeficiency virus 1 [Ermolieff 1997, Hong 2000, Surleraux 2005, Coman 2008, Mimoto 2008, Altman 2008a, Kozisek 2007, Liu 2008, Mosebi 2008, Blackburn 2009, Chandra 2009, Li 2009, Muratori 2009, Bonini 2010, Mahalingam 2010, Nalam 2010, Hilton 2010, Rhee 2010, Ghosh 2011, Tie 2012, Lv 2017]
- saquinavir (study on impact of active site region aspartyl residues 25 and 29 on the binding by differential scanning calorimetry); Human immunodeficiency virus 1 [Sayer 2008b]
- saururin B; Human immunodeficiency virus 1 [Lee 2010]
- SB203386; Human immunodeficiency virus 1 [Swairjo 1998]
- SB204,144; Human immunodeficiency virus 1 [Ringe 1994]
- schisanlactone A (dimerization inhibitor); Human immunodeficiency virus 1 [El Dine 2009]
- Ser-Leu-Asn-Phe (IC50: 0.47 mM); Human immunodeficiency virus 1 [Schramm 1993]
- SFNL (IC50: 0.28 mM); Human immunodeficiency virus 1 [Schramm 1993]
- SFNLE (IC50: 0.31 mM); Human immunodeficiency virus 1 [Schramm 1993]
- SKF 107457; Human immunodeficiency virus 1 [Ringe 1994]
- SKF 108361; Human immunodeficiency virus 1 [Ringe 1994]
- substrate-based cyclic peptidomimetics of Phe-Ile-Val that inhibit HIV-1 protease using a novel enzyme-binding mode; Human immunodeficiency virus 1 [March 1996]
- t-butyl 3-isopropyl-3-(2S,3S)-2-hydroxy-3-(-quinaldoyl-L-asparaginyl)amino-4-phenylbutylcarbazate (i.e. DG-35-VIII, inhibits processing of the Pr55gag and Pr160gag-pol precursor proteins); Human immunodeficiency virus 1 [Grobelny 1997]
- tert-butoxycarbonyl-Phe-psi[CH2CH2NH]-Phe-Glu-Phe-NH2 (i.e. tert-butoxycarbonyl-Phe-psi[CH2CH2NH]-Phe-Glu-Phe-NH2, an ethyleneamine inhibitor, interactions with the enzyme, overview); Human immunodeficiency virus 1 [Skalova 2006]
- tert-butoxycarbonyl-Phe-psi[S-CH(OH)CH2]-Phe-Gln-Phe-NH2 (i.e. tert-butoxycarbonyl-Phe-psi[S-CH(OH)CH2]-Phe-Gln-Phe-NH2, a hydroxyethylene inhibitor, interactions with the enzyme, overview); Human immunodeficiency virus 1 [Skalova 2006]
- tert-butoxycarbonyl-Phe-psi[S-CH(OH)CH2NH]-Phe-Gln-Phe-NH2 (i.e. tert-butoxycarbonyl-Phe-psi[S-CH(OH)CH2NH]-Phe-Gln-Phe-NH2, a pseudotetrapeptide inhibitor with an acyclic S-hydroxyethylamine isostere, interactions with the enzyme and binding structure, overview); Human immunodeficiency virus 1 [Skalova 2006]
- tert-butoxycarbonyl-Phe-psi[S-CH(OH)CH2NH]-Phe-Glu-Phe-NH2 (i.e. tert-butoxycarbonyl-Phe-psi[S-CH(OH)CH2NH]-Phe-Glu-Phe-NH2, a pseudotetrapeptide inhibitor with an acyclic S-hydroxyethylamine isostere, interactions with the enzyme and binding structure, overview); Human immunodeficiency virus 1 [Skalova 2006]
- tert-butyl N-[(1R,2S)-1-benzyl-3-[(4S)-7-fluoro-4-methyl-1,1-dioxo-1,3,4,5-tetrahydro-2H-1lambda6,2-benzothiazepin-2-yl]-2-hydroxypropyl]carbamate; Human immunodeficiency virus 1 [Ganguly 2011]
- tert-butyl N-[(1S,2R)-1-benzyl-2-hydroxy-3-[(4S)-4-methyl-1,1-dioxo-7-(trifluoromethyl)-1,3,4,5-tetrahydro-2H-1lambda6,-2-benzothiazepin-2-yl]propyl]carbamate; Human immunodeficiency virus 1 [Ganguly 2011]
- tert-butyl N-[(1S,2R)-1-benzyl-2-hydroxy-3-[(4S)-4-methyl-1,1-dioxo-8-(trifluoromethyl)-1,3,4,5-tetrahydro-2H-1lambda6,-2-benzothiazepin-2-yl]propyl]carbamate; Human immunodeficiency virus 1 [Ganguly 2011]
- tert-butyl N-[(1S,2R)-1-benzyl-2-hydroxy-3-[(4S)-7-methoxy-4-methyl-1,1-dioxo-1,3,4,5-tetrahydro-2H-1lambda6,2-benzothiazepin-2-yl]propyl]carbamate; Human immunodeficiency virus 1 [Ganguly 2011]
- Thr-Leu-Asn-Leu (IC50: 0.38 mM); Human immunodeficiency virus 1 [Schramm 1993]
- Thr-Leu-Asn-Phe-NH2 (IC50 is above 2 mM); Human immunodeficiency virus 1 [Schramm 1993]
- Thr-Leu-Asn-Tyr (IC50 is about 1 mM); Human immunodeficiency virus 1 [Schramm 1993]
- Thr-Phe-Asn-Phe (IC50: 0.45 mM); Human immunodeficiency virus 1 [Schramm 1993]
- tipranavir; Human immunodeficiency virus 1 [Surleraux 2005, Coman 2008, Altman 2008a, Blackburn 2009, Nalam 2010, Hilton 2010, Rhee 2010, Ali 2010, Lv 2017]
- tipranavir (IC50 is 30 nM, interacts with residues Asp25 and Asp25', and Ile50 and Ile50'); Human immunodeficiency virus 1 [Specker 2006]
- tipranavir (study on impact of active site region aspartyl residues 25 and 29 on the binding by differential scanning calorimetry); Human immunodeficiency virus 1 [Sayer 2008b]
- TL-3; Human immunodeficiency virus 1 [Genoni 2010]
- TLNLGF (IC50 is above 0.8 mM); Human immunodeficiency virus 1 [Schramm 1993]
- U-71017 (i.e. Poa-His-Cha-PSI[CH(OH)CH2]Val-Ile-Amp); Human immunodeficiency virus 1 [Mildner 1994]
- U-71038 (i.e. Boc-Pro-Phe-Nalpha-MeHis-Leu-PSI[CH(OH)CH2]Val-Ile-Amp); Human immunodeficiency virus 1 [Mildner 1994]
- U-75875; Human immunodeficiency virus 1 [Ringe 1994]
- U-75875 (i.e. Noa-His-Cha-PSI[CH(OH)CH2]Val-Ile-Amp); Human immunodeficiency virus 1 [Mildner 1994]
- U-79213 (i.e. Poa-His-Cha-PSI[CH(OH)CH2]Val-Ile-Amp); Human immunodeficiency virus 1 [Mildner 1994]
- U-81749E (i.e. Tba-Cha-PSI[CH(OH)CH2]Val-Ile-Amp); Human immunodeficiency virus 1 [Mildner 1994]
- U-85548E; Human immunodeficiency virus 1 [Ringe 1994]
- U-89360E; Human immunodeficiency virus 1 [Hong 1998a, Hong 1998b]
- UCSF8; Human immunodeficiency virus 1 [Ringe 1994]
- UIC-94017 (TMC-114, a broad-spectrum, potent non-peptide inhibitor of HIV-1 protease, the inhibitor shows low cytotoxicity, enzyme binding structure analysis); Human immunodeficiency virus 1 [Tie 2004]
- ursolic acid; Human immunodeficiency virus 1 [Lee 2008b]
- ursolic acid (dimerization inhibitor); Human immunodeficiency virus 1 [El Dine 2009]
- V-S-F-N-F-r-P-Q-I-T-K-K (substrate analogue, competitive inhibition of the HIV-1 protease, mimicks the p6pol-PR cleavage site); Human immunodeficiency virus 1 [Tie 2005]
- XK263; Human immunodeficiency virus 1 [Li 2009]
- {1-[1-benzyl-3-(2-tert-butylcarbamoyl-piperidin-1-yl)-2-methoxy-propylcarbamoyl]-2-carbamoyl-ethyl}-carbamic acid benzyl ester (IC50: 18 nM); Human immunodeficiency virus 1 [Vacca 1994]
- {1-[1-benzyl-3-(2-tert-butylcarbamoyl-pyrrolidin-1-yl)-2-methoxy-propylcarbamoyl]-2-carbamoyl-ethyl}-carbamic acid benzyl ester (IC50: 210 nM); Human immunodeficiency virus 1 [Vacca 1994]
- {1-benzyl-3-[3-benzyl-1-(2,2-dioxo-2l6-isothiochroman-4-yl)-2-oxo-pyrrolidin-3-yl]-2-hydroxy-propyl}-carbamic acid tert-butyl ester (IC50: 14 nM); Human immunodeficiency virus 1 [Vacca 1994]
- {1-benzyl-3-[3-benzyl-1-(2-hydroxy-indan-1-yl)-2-oxo-pyrrolidin-3-yl]-2-hydroxy-propyl}-carbamic acid tert-butyl ester (37 nM); Human immunodeficiency virus 1 [Vacca 1994]

Ki:
- influence of mutations (D30N, N88D, L90M, A71V, D30N/A71V, D30N/N88D, D30N/L90M, D30N/L63P/A71V/L90M) on the Ki-values for saquinavir, ritonavir, indinavir, nelfinavir, and lopinavir; Human immunodeficiency virus 1 [Kozisek 2007]
- influence of mutations (D30N, N88D, L90M, D30N/L90M, D30N/N88D, N88D/L90M) on Ki-values for ritonavir, indinavir, nelfinavir, saquinavir, amprenavir, lopinavir, atazanavir, tipranavir; Human immunodeficiency virus 1 [Coman 2008]
- kinetic and thermodynamic characterization of HIV-1 protease inhibitors using a biosensor-based method, overview; Human immunodeficiency virus 1 [Shuman 2004]
- 0.0000000008 mM for (5S)-3-(3-acetylphenyl)-N-[(2S,3R)-3-hydroxy-4-[[(4-methoxyphenyl)sulfonyl](2-methylpropyl)amino]-1-phenylbutan-2-yl]-2-oxo-1,3-oxazolidine-5-carboxamide (wild-type protein); Human immunodeficiency virus 1 [Nalam 2010]
- 0.000000001 mM for tipranavir (D30N/L63P/N88D mutant protein); Human immunodeficiency virus 1 [Nalam 2010]
- 0.000000002 mM for N2-acetyl-N-[(2S,3R)-4-[(1,3-benzothiazol-6-ylsulfonyl)(pentyl)amino]-3-hydroxy-1-phenylbutan-2-yl]-L-valinamide (wild-type protein); Human immunodeficiency virus 1 [Nalam 2010]
- 0.0000000027 mM for (3aS,4S,7aR)-hexahydro-4H-furo[2,3-b]pyran-4-yl [(2S,3R)-3-hydroxy-4-{[(4-methoxyphenyl)sulfonyl](2-methylpropyl)amino}-1-phenylbutan-2-yl]carbamate (pH and temperature not specified in the publication); Human immunodeficiency virus 1 [Ghosh 2011]
- 0.000000003 mM for (5S)-N-[(2S,3R)-4-[(1,3-benzothiazol-6-ylsulfonyl)(2-methylpropyl)amino]-3-hydroxy-1-phenylbutan-2-yl]-3-[3-(methylsulfonyl)phenyl]-2-oxo-1,3-oxazolidine-5-carboxamide (wild type enzyme, in 0.1 M sodium acetate, 1 M sodium chloride, 1 mM EDTA, 1 mM dithiothreitol, 2% (v/v) DMSO, and 1 mg/ml bovine serum albumin, at pH 4.7 and 22°C); Human immunodeficiency virus 1 [Ali 2010]
- 0.000000004 mM for (2S)-N-[(1S,2R,3S,4S)-1-benzyl-2,3-dihydroxy-4-[[(2S)-3-methyl-2-[[methyl(pyridin-2-ylmethyl)carbamoyl]amino]butanoyl]amino]-5-phenylpentyl]-3-methyl-2-[[methyl(pyridin-2-ylmethyl)carbamoyl]amino]butanamide; Human immunodeficiency virus 1 [Gohda 2006]
- 0.000000004 mM for (5S)-3-(4-acetylphenyl)-N-[(2S,3R)-3-hydroxy-4-[[(4-methoxyphenyl)sulfonyl](2-methylpropyl)amino]-1-phenylbutan-2-yl]-2-oxo-1,3-oxazolidine-5-carboxamide (wild-type protein); Human immunodeficiency virus 1 [Nalam 2010]
- 0.000000005 mM for (3aR,7aR)-octahydro-1-benzofuran-4-yl [(2S,3R)-3-hydroxy-4-{[(4-methoxyphenyl)sulfonyl](2-methylpropyl)amino}-1-phenylbutan-2-yl]carbamate (pH and temperature not specified in the publication); Human immunodeficiency virus 1 [Ghosh 2011]
- 0.000000005 mM for darunavir (L10I/G48V/I54V/L63P/V82A mutant protein); Human immunodeficiency virus 1 [Nalam 2010]
- 0.000000005 mM for lopinavir (wild-type enzyme); Human immunodeficiency virus 1 [Altman 2008a]
- 0.000000005 mM for lopinavir (wild-type protein); Human immunodeficiency virus 1 [Nalam 2010]
- 0.0000000052 mM for (3R,3aS,6aR)-hexahydrofuro[2,3-b]furan-3-yl [(2S,3S)-4-[(4R)-5,5-dimethyl-4-[(2-methylbenzyl)carbamoyl]-1,3-thiazolidin-3-yl]-3-hydroxy-4-oxo-1-phenylbutan-2-yl]carbamate (GRL-0355); Human immunodeficiency virus 1 [Ghosh 2010]
- 0.0000000055 mM for (4R)-N-tert-butyl-3-[(2S,3S)-3-([(2,6-dimethylphenoxy)acetyl]amino)-2-hydroxy-4-phenylbutanoyl]-5,5-dimethyl-1,3-thiazolidine-4-carboxamide; Human immunodeficiency virus 1 [Gohda 2006]
- 0.000000006 mM for (5S)-3-(3-acetylphenyl)-N-[(2S,3R)-4-[(1,3-benzodioxol-5-ylsulfonyl)(2-methylpropyl)amino]-3-hydroxy-1-phenylbutan-2-yl]-2-oxo-1,3-oxazolidine-5-carboxamide (wild-type protein); Human immunodeficiency virus 1 [Nalam 2010]
- 0.000000006 mM for (5S)-N-[(2S,3R)-3-hydroxy-4-[[(4-methoxyphenyl)sulfonyl](2-methylpropyl)amino]-1-phenylbutan-2-yl]-2-oxo-3-[3-(trifluoromethyl)phenyl]-1,3-oxazolidine-5-carboxamide (wild-type protein); Human immunodeficiency virus 1 [Nalam 2010]
- 0.0000000075 mM for (hydroxyethyl)amide isostere; Human immunodeficiency virus 1 [Dunn 2004]
- 0.000000008 mM for darunavir (wild-type enzyme); Human immunodeficiency virus 1 [Altman 2008a]
- 0.000000008 mM for darunavir (wild-type protein); Human immunodeficiency virus 1 [Nalam 2010]
- 0.000000009 mM for atazanavir (D30N/L63P/N88D mutant protein); Human immunodeficiency virus 1 [Nalam 2010]
- 0.00000001 mM for (3aS,4S,7aR)-hexahydro-4H-furo[2,3-b]pyran-4-yl [(2S,3R)-4-{[(4-aminophenyl)sulfonyl](2-methylpropyl)amino}-3-hydroxy-1-phenylbutan-2-yl]carbamate (pH and temperature not specified in the publication); Human immunodeficiency virus 1 [Ghosh 2011]
- 0.00000001 mM for darunavir; Human immunodeficiency virus 1 [Blackburn 2009]
- 0.000000011 mM for (2S,2'S)-N,N'-[(2S,3R,4R,5S)-3,4-dihydroxy-1,6-diphenylhexane-2,5-diyl]bis(3-methyl-2-[[methyl(pyridin-2-ylmethyl)carbamoyl]amino]butanamide); Human immunodeficiency virus 1 [Gohda 2006]
- 0.000000012 mM for (2S,2'S)-N,N'-[(2S,3S,4S,5S)-3,4-dihydroxy-1,6-diphenylhexane-2,5-diyl]bis(3-methyl-2-[[methyl(pyridin-2-ylmethyl)carbamoyl]amino]butanamide); Human immunodeficiency virus 1 [Gohda 2006]
- 0.000000014 mM for N2-acetyl-N-[(1S,2R)-3-[(1,3-benzothiazol-6-ylsulfonyl)(pentyl)amino]-1-benzyl-2-hydroxypropyl]-L-valinamide; Human immunodeficiency virus 1 [Altman 2008a]
- 0.000000014 mM for tipranavir (L10I/G48V/I54V/L63P/V82A mutant protein); Human immunodeficiency virus 1 [Nalam 2010]
- 0.000000015 mM for (5S)-3-(3-acetylphenyl)-N-[(2S,3R)-4-[(1,3-benzothiazol-6-ylsulfonyl)(2-methylpropyl)amino]-3-hydroxy-1-phenylbutan-2-yl]-2-oxo-1,3-oxazolidine-5-carboxamide (wild type enzyme, in 0.1 M sodium acetate, 1 M sodium chloride, 1 mM EDTA, 1 mM dithiothreitol, 2% (v/v) DMSO, and 1 mg/ml bovine serum albumin, at pH 4.7 and 22°C); Human immunodeficiency virus 1 [Ali 2010]
- 0.000000015 mM for ritonavir (pH 4.7, wild-type enzyme); Human immunodeficiency virus 1 [Kozisek 2007]
- 0.000000016 mM for (5S)-N-[(2S,3R)-4-[(1,3-benzodioxol-5-ylsulfonyl)(2-methylpropyl)amino]-3-hydroxy-1-phenylbutan-2-yl]-2-oxo-3-[3-(trifluoromethyl)phenyl]-1,3-oxazolidine-5-carboxamide (wild-type protein); Human immunodeficiency virus 1 [Nalam 2010]
- 0.000000016 mM for (5S)-N-[(2S,3R)-4-[(1,3-benzothiazol-6-ylsulfonyl)(2-methylpropyl)amino]-3-hydroxy-1-phenylbutan-2-yl]-2-oxo-3-[3-(trifluoromethyl)phenyl]-1,3-oxazolidine-5-carboxamide (wild type enzyme, in 0.1 M sodium acetate, 1 M sodium chloride, 1 mM EDTA, 1 mM dithiothreitol, 2% (v/v) DMSO, and 1 mg/ml bovine serum albumin, at pH 4.7 and 22°C); Human immunodeficiency virus 1 [Ali 2010]
- 0.000000016 mM for lopinavir; Human immunodeficiency virus 1 [Mimoto 2008]
- 0.000000018 mM for lopinavir (pH 4.7, wild-type enzyme); Human immunodeficiency virus 1 [Kozisek 2007]
- 0.000000019 mM for tipranavir; Human immunodeficiency virus 1 [Blackburn 2009]
- 0.00000002 mM for (5S)-3-(3-aminophenyl)-N-[(2S,3R)-3-hydroxy-4-[[(4-methoxyphenyl)sulfonyl](2-methylpropyl)amino]-1-phenylbutan-2-yl]-2-oxo-1,3-oxazolidine-5-carboxamide (wild type enzyme, in 0.1 M sodium acetate, 1 M sodium chloride, 1 mM EDTA, 1 mM dithiothreitol, 2% (v/v) DMSO, and 1 mg/ml bovine serum albumin, at pH 4.7 and 22°C); Human immunodeficiency virus 1 [Ali 2010]
- 0.00000002 mM for tert-butoxycarbonyl-Phe-psi[S-CH(OH)CH2]-Phe-Gln-Phe-NH2 (wild-type enzyme); Human immunodeficiency virus 1 [Skalova 2006]
- 0.000000021 mM for AG1776 (pH 4.7, 37°C, recombinant LAI wild-type enzyme); Human immunodeficiency virus 1 [Clemente 2004]
- 0.000000025 mM for (5S)-N-[(2S,3R)-4-[(1,3-benzodioxol-5-ylsulfonyl)(2-methylpropyl)amino]-3-hydroxy-1-phenylbutan-2-yl]-3-[3-(methylsulfonyl)phenyl]-2-oxo-1,3-oxazolidine-5-carboxamide (wild type enzyme, in 0.1 M sodium acetate, 1 M sodium chloride, 1 mM EDTA, 1 mM dithiothreitol, 2% (v/v) DMSO, and 1 mg/ml bovine serum albumin, at pH 4.7 and 22°C); Human immunodeficiency virus 1 [Ali 2010]
- 0.000000025 mM for darunavir (L10I/L63P/A71V/G73S/I84V/L90M mutant protein); Human immunodeficiency virus 1 [Nalam 2010]
- 0.000000026 mM for (5S)-N-[(2S,3R)-4-[(1,3-benzothiazol-6-ylsulfonyl)(2-methylpropyl)amino]-3-hydroxy-1-phenylbutan-2-yl]-2-oxo-3-[3-(trifluoromethoxy)phenyl]-1,3-oxazolidine-5-carboxamide (wild type enzyme, in 0.1 M sodium acetate, 1 M sodium chloride, 1 mM EDTA, 1 mM dithiothreitol, 2% (v/v) DMSO, and 1 mg/ml bovine serum albumin, at pH 4.7 and 22°C); Human immunodeficiency virus 1 [Ali 2010]
- 0.000000027 mM for N-[(1S,2R)-3-[(1,3-benzothiazol-6-ylsulfonyl)(2-methylpropyl)amino]-1-benzyl-2-hydroxypropyl]-3-hydroxybenzamide; Human immunodeficiency virus 1 [Altman 2008a]
- 0.000000032 mM for tipranavir (L10I/L63P/A71V/G73S/I84V/L90M mutant protein); Human immunodeficiency virus 1 [Nalam 2010]
- 0.000000033 mM for (5S)-N-[(2S,3R)-4-[(1,3-benzothiazol-6-ylsulfonyl)(2-methylpropyl)amino]-3-hydroxy-1-phenylbutan-2-yl]-2-oxo-3-phenyl-1,3-oxazolidine-5-carboxamide (wild type enzyme, in 0.1 M sodium acetate, 1 M sodium chloride, 1 mM EDTA, 1 mM dithiothreitol, 2% (v/v) DMSO, and 1 mg/ml bovine serum albumin, at pH 4.7 and 22°C); Human immunodeficiency virus 1 [Ali 2010]
- 0.000000033 mM for N2-acetyl-N-[(1S,2R)-1-benzyl-2-hydroxy-3-[[(4-methoxyphenyl)sulfonyl][(2S)-2-methylbutyl]amino]propyl]-L-valinamide; Human immunodeficiency virus 1 [Altman 2008a]
- 0.000000035 mM for (3R,3aS,6aR)-hexahydrofuro[2,3-b]furan-3-yl-(2S,3R)-3-hydroxy-4-(4-methoxy-N-(((S)-2-oxooxazolidin-4-yl)methyl)phenylsulfonamido)-1-phenylbutan-2-ylcarbamate; Human immunodeficiency virus 1 [Ghosh 2009]
- 0.000000036 mM for N-[(1S,2R)-3-[(1,3-benzothiazol-6-ylsulfonyl)[(2S)-2-methylbutyl]amino]-1-benzyl-2-hydroxypropyl]-3-hydroxybenzamide; Human immunodeficiency virus 1 [Altman 2008a]
- 0.000000038 mM for N2-acetyl-N-[(1S,2R)-1-benzyl-2-hydroxy-3-[[(4-methoxyphenyl)sulfonyl](pentyl)amino]propyl]-L-valinamide; Human immunodeficiency virus 1 [Altman 2008a]

References:
[Meek 1994] Meek, T.D.; Rodriguez, E.J.; Angeles, T.S. Use of steady state kinetic methods to elucidate the kinetic and chemical mechanisms of retroviral proteases (1994), Methods Enzymol., 241, 127-156.
[Ringe 1994] Ringe, D. X-ray structures of retroviral proteases and their inhibitor-bound complexes (1994), Methods Enzymol., 241, 157-177.
[Vacca 1994] Vacca, J.P. Design of tight-binding inhibitors (1994), Methods Enzymol., 241, 311-334.
[Schramm 1993] Schramm, H.J.; Billich, A.; Jaeger, E.; Rucknagel, K.P.; Arnold, G.; Schramm, W. The inhibition of HIV-1 protease by interface peptides (1993), Biochem. Biophys. Res. Commun., 194, 595-600.
[Blundell 1990] Blundell, T.L.; Lapatto, R.; Wilderspin, A.F.; Hemmings, A.M.; Hobart, P.M.; Danley, D.E.; Whittle, P.J. The 3-D structure of HIV-1 proteinase and the design of antiviral agents for the treatment of AIDS (1990), Trends Biochem. Sci., 15, 425-430.
[Mildner 1994] Mildner, A.M.; Rothrock, D.J.; Leone, J.W.; Bannow, C.A.; Lull, J.M.; Reardon, I.M.; Sarcich, J.L.; Howe, W.J.; Tomich, C.S.C.; Smith, C.W.; Heinrikson, R.L.; Tomasselli, A.G. The HIV-1 protease as enzyme and substrate: mutagenesis of autolysis sites and generation of a stable mutant with retained kinetic properties (1994), Biochemistry, 33, 9405-9413.
[Swairjo 1998] Swairjo, M.A.; Towler, E.M.; Debouck, C.; Abdel-Meguid, S.S. Structural role of the 30's loop in determining the ligand specificity of the human immunodeficiency virus Protease (1998), Biochemistry, 37, 10928-10936.
[Komai 1997] Komai, T.; Yagi, R.; Suzuki-Sunagawa, H.; Ishikawa, Y.; Kasuya, A.; Miyamoto, S.; Handa, H.; Nishigaki, T. Inhibition of HIV-1 protease by oxim derivatives (1997), Biochem. Biophys. Res. Commun., 230, 557-561.
[Louis 1998] Louis, J.M.; Dyda, F.; Nashed, N.T.; Kimmel, A.R.; Davies, D.R. Hydrophilic peptides derived from the transframe region of Gag-Pol inhibit the HIV-1 protease (1998), Biochemistry, 37, 2105-2110.
[Ermolieff 1997] Ermolieff, J.; Lin, X.; Tang, J. Kinetic properties of saquinavir-resistant mutants of human immunodeficiency virus type 1 protease and their implications in drug resistance in vivo (1997), Biochemistry, 36, 12364-12370.
[Hong 1998a] Hong, L.; Zhang, C.; Hartsuck, J.A.; Foundling, S.; Tang, J. X-ray crystallographic studies of the structure-function relationships of HIV-1 protease (1998), Adv. Exp. Med. Biol., 436, 59-63.
[Grobelny 1997] Grobelny, D.; Chen, Q.; Tyssen, D.; Tachedjian, G.; Sebire, K.; Buchanan, L.; Birch, C. Antiviral activity of DG-35-VII, a potent inhibitor of the protease of human immunodeficiency virus (1997), Antiviral Chem. Chemother., 8, 99-106.
[Tossi 2003] Tossi, A.; Benedetti, F.; Norbedo, S.; Skrbec, D.; Berti, F.; Romeo, D. Small hydroxyethylene-based peptidomimetics inhibiting both HIV-1 and C. albicans aspartic proteases (2003), Bioorg. Med. Chem., 11, 4719-4727.
[Hong 2000] Hong, L.; Zhang, X.C.; Hartsuck, J.A.; Tang, J. Crystal structure of an in vivo HIV-1 protease mutant in complex with saquinavir: insights into the mechanisms of drug resistance (2000), Protein Sci., 9, 1898-1904.
[Hong 1998b] Hong, L.; Hartsuck, J.A.; Foundling, S.; Ermolieff, J.; Tang, J. Active-site mobility in human immunodeficiency virus, type 1, protease as demonstrated by crystal structure of A28S mutant (1998), Protein Sci., 7, 300-305.
[March 1996] March, D.R.; Abbenante, G.; Bergman, D.A.; Brinkworth, R.I.; Wickramasinghe, W.; Begun, J.; Martin, J.L.; Fairlie, D.P. Substrate-based cyclic peptidomimetics of Phe-Ile-Val that inhibit HIV-1 protease using a novel enzyme-binding mode (1996), J. Am. Chem. Soc., 118, 3375-3379.
[Clemente 2004] Clemente, J.C.; Moose, R.E.; Hemrajani, R.; Whitford, L.R.; Govindasamy, L.; Reutzel, R.; McKenna, R.; Agbandje-McKenna, M.; Goodenow, M.M.; Dunn, B.M. Comparing the accumulation of active- and nonactive-site mutations in the HIV-1 protease (2004), Biochemistry, 43, 12141-12151.
[Specker 2006] Specker, E.; Boettcher, J.; Brass, S.; Heine, A.; Lilie, H.; Schoop, A.; Mueller, G.; Griebenow, N.; Klebe, G. Unexpected novel binding mode of pyrrolidine-based aspartyl protease inhibitors: design, synthesis and crystal structure in complex with HIV protease (2006), ChemMedChem, 1, 106-117.
[Tie 2005] Tie, Y.; Boross, P.I.; Wang, Y.F.; Gaddis, L.; Liu, F.; Chen, X.; Tozser, J.; Harrison, R.W.; Weber, I.T. Molecular basis for substrate recognition and drug resistance from 1.1 to 1.6 angstroms resolution crystal structures of HIV-1 protease mutants with substrate analogs (2005), FEBS J., 272, 5265-5277.
[Dunn 2004] Dunn, B.M. Human immunodeficiency virus 2 retropepsin (2004), Handbook of Proteolytic Enzymes (Barrett, A. J. ; Rowlings, N. D. ; Woessner, J. F. , eds. ), 1, 154-157.
[Surleraux 2005] Surleraux, D.L.; de Kock, H.A.; Verschueren, W.G.; Pille, G.M.; Maes, L.J.; Peeters, A.; Vendeville, S.; De Meyer, S.; Azijn, H.; Pauwels, R.; de Bethune, M.P.; King, N.M.; Prabu-Jeyabalan, M.; Schiffer, C.A.; Wigerinck, P.B. Design of HIV-1 protease inhibitors active on multidrug-resistant virus (2005), J. Med. Chem., 48, 1965-1973.
[Skalova 2006] Skalova, T.; Dohnalek, J.; Duskova, J.; Petrokova, H.; Hradilek, M.; Soucek, M.; Konvalinka, J.; Hasek, J. HIV-1 protease mutations and inhibitor modifications monitored on a series of complexes. Structural basis for the effect of the A71V mutation on the active site (2006), J. Med. Chem., 49, 5777-5784.
[Tie 2004] Tie, Y.; Boross, P.I.; Wang, Y.F.; Gaddis, L.; Hussain, A.K.; Leshchenko, S.; Ghosh, A.K.; Louis, J.M.; Harrison, R.W.; Weber, I.T. High resolution crystal structures of HIV-1 protease with a potent non-peptide inhibitor (UIC-94017) active against multi-drug-resistant clinical strains (2004), J. Mol. Biol., 338, 341-352.
[Liu 2005] Liu, F.; Boross, P.I.; Wang, Y.F.; Tozser, J.; Louis, J.M.; Harrison, R.W.; Weber, I.T. Kinetic, stability, and structural changes in high-resolution crystal structures of HIV-1 protease with drug-resistant mutations L24I, I50V, and G73S (2005), J. Mol. Biol., 354, 789-800.
[Shuman 2004] Shuman, C.F.; Haemaelaeinen, M.D.; Danielson, U.H. Kinetic and thermodynamic characterization of HIV-1 protease inhibitors (2004), J. Mol. Recognit., 17, 106-119.
[Coman 2008] Coman, R.M.; Robbins, A.H.; Fernandez, M.A.; Gilliland, C.T.; Sochet, A.A.; Goodenow, M.M.; McKenna, R.; Dunn, B.M. The contribution of naturally occurring polymorphisms in altering the biochemical and structural characteristics of HIV-1 subtype C protease (2008), Biochemistry, 47, 731-743.
[Mimoto 2008] Mimoto, T.; Nojima, S.; Terashima, K.; Takaku, H.; Shintani, M.; Hayashi, H. Structure-activity relationships of novel HIV-1 protease inhibitors containing the 3-amino-2-chlorobenzoyl-allophenylnorstatine structure (2008), Bioorg. Med. Chem., 16, 1299-1308.
[Altman 2008a] Altman, M.D.; Ali, A.; Kumar Reddy, G.S.; Nalam, M.N.; Anjum, S.G.; Cao, H.; Chellappan, S.; Kairys, V.; Fernandes, M.X.; Gilson, M.K.; Schiffer, C.A.; Rana, T.M.; Tidor, B. HIV-1 protease inhibitors from inverse design in the substrate envelope exhibit subnanomolar binding to drug-resistant variants (2008), J. Am. Chem. Soc., 130, 6099-6113.
[Gohda 2006] Gohda, K. A quantitative structure-activity relationship study for structurally diverse HIV-1 protease inhibitors: Contribution of conformational flexibility to inhibitory activity (2006), J. Enzyme Inhib. Med. Chem., 21, 609-615.
[Kozisek 2007] Kozisek, M.; Bray, J.; Rezacova, P.; Saskova, K.; Brynda, J.; Pokorna, J.; Mammano, F.; Rulisek, L.; Konvalinka, J. Molecular analysis of the HIV-1 resistance development: enzymatic activities, crystal structures, and thermodynamics of nelfinavir-resistant HIV protease mutants (2007), J. Mol. Biol., 374, 1005-1016.
[Dekhtyar 2008] Dekhtyar, T.; Ng, T.I.; Lu, L.; Masse, S.; DeGoey, D.A.; Flosi, W.J.; Grampovnik, D.J.; Klein, L.L.; Kempf, D.J.; Molla, A. Characterization of a novel human immunodeficiency virus type 1 protease inhibitor, A-790742 (2008), Antimicrob. Agents Chemother., 52, 1337-1344.
[Davis 2009] Davis, D.A.; Tebbs, I.R.; Daniels, S.I.; Stahl, S.J.; Kaufman, J.D.; Wingfield, P.; Bowman, M.J.; Chmielewski, J.; Yarchoan, R. Analysis and characterization of dimerization inhibition of a multi-drug-resistant human immunodeficiency virus type 1 protease using a novel size-exclusion chromatographic approach (2009), Biochem. J., 419, 497-506.
[Lee 2008b] Lee, J.S.; Miyashiro, H.; Nakamura, N.; Hattori, M. Two new triterpenes from the rhizome of Dryopteris crassirhizoma, and inhibitory activities of its constituents on human immunodeficiency virus-1 protease (2008), Chem. Pharm. Bull., 56, 711-714.
[Liu 2009] Liu, X.; Xiu, Z.; Hao, C. Drug-resistant molecular mechanism of CRF01_AE HIV-1 protease due to V82F mutation (2009), J. Comput. Aided Mol. Des., 23, 261-272.
[Liu 2008] Liu, F.; Kovalevsky, A.Y.; Tie, Y.; Ghosh, A.K.; Harrison, R.W.; Weber, I.T. Effect of flap mutations on structure of HIV-1 protease and inhibition by saquinavir and darunavir (2008), J. Mol. Biol., 381, 102-115.
[Mosebi 2008] Mosebi, S.; Morris, L.; Dirr, H.W.; Sayed, Y. Active-site mutations in the South african human immunodeficiency virus type 1 subtype C protease have a significant impact on clinical inhibitor binding: kinetic and thermodynamic study (2008), J. Virol., 82, 11476-11479.
[Sayer 2008b] Sayer, J.M.; Louis, J.M. Interactions of different inhibitors with active-site aspartyl residues of HIV-1 protease and possible relevance to pepsin (2008), Proteins, 75, 556-568.
[Lee 2010] Lee, J.; Huh, M.S.; Kim, Y.C.; Hattori, M.; Otake, T. Lignan, sesquilignans and dilignans, novel HIV-1 protease and cytopathic effect inhibitors purified from the rhizomes of Saururus chinensis (2010), Antiviral Res., 85, 425-428.
[Bihani 2009] Bihani, S.C.; Das, A.; Prashar, V.; Ferrer, J.L.; Hosur, M.V. Resistance mechanism revealed by crystal structures of unliganded nelfinavir-resistant HIV-1 protease non-active site mutants N88D and N88S (2009), Biochem. Biophys. Res. Commun., 389, 295-300.
[Blackburn 2009] Blackburn, M.E.; Veloro, A.M.; Fanucci, G.E. Monitoring inhibitor-induced conformational population shifts in HIV-1 protease by pulsed EPR spectroscopy (2009), Biochemistry, 48, 8765-8767.
[Genoni 2010] Genoni, A.; Morra, G.; Merz, K.M.; Colombo, G. Computational study of the resistance shown by the subtype B/HIV-1 protease to currently known inhibitors (2010), Biochemistry, 49, 4283-4295.
[Ghosh 2010] Ghosh, A.K.; Gemma, S.; Simoni, E.; Baldridge, A.; Walters, D.E.; Ide, K.; Tojo, Y.; Koh, Y.; Amano, M.; Mitsuya, H. Synthesis and biological evaluation of novel allophenylnorstatine-based HIV-1 protease inhibitors incorporating high affinity P2-ligands (2010), Bioorg. Med. Chem. Lett., 20, 1241-1246.
[Waibel 2009] Waibel, M.; Pitrat, D.; Hasserodt, J. On the inhibition of HIV-1 protease by hydrazino-ureas displaying the N-->C=O interaction (2009), Bioorg. Med. Chem., 17, 3671-3679.
[da Cunha 2009] da Cunha, E.F.; Sippl, W.; de Castro Ramalho, T.; Ceva Antunes, O.A.; de Alencastro, R.B.; Albuquerque, M.G. 3D-QSAR CoMFA/CoMSIA models based on theoretical active conformers of HOE/BAY-793 analogs derived from HIV-1 protease inhibitor complexes (2009), Eur. J. Med. Chem., 44, 4344-4352.
[Chandra 2009] Chandra, S.; Mondal, D.; Agrawal, K.C. HIV-1 protease inhibitor induced oxidative stress suppresses glucose stimulated insulin release: protection with thymoquinone (2009), Exp. Biol. Med. (Maywood), 234, 442-453.
[Li 2009] Li, D.; Liu, M.S.; Ji, B.; Hwang, K.; Huang, Y. Coarse-grained molecular dynamics of ligands binding into protein: The case of HIV-1 protease inhibitors (2009), J. Chem. Phys., 130, 215102.
[Muratori 2009] Muratori, C.; Ruggiero, E.; Sistigu, A.; Bona, R.; Federico, M. Human immunodeficiency virus type 1 (HIV-1) protease inhibitors block cell-to-cell HIV-1 endocytosis in dendritic cells (2009), J. Gen. Virol., 90, 2777-2787.
[Ghosh 2009] Ghosh, A.K.; Leshchenko-Yashchuk, S.; Anderson, D.D.; Baldridge, A.; Noetzel, M.; Miller, H.B.; Tie, Y.; Wang, Y.F.; Koh, Y.; Weber, I.T.; Mitsuya, H. Design of HIV-1 protease inhibitors with pyrrolidinones and oxazolidinones as novel P1-ligands to enhance backbone-binding interactions with protease: synthesis, biological evaluation, and protein-ligand X-ray studies (2009), J. Med. Chem., 52, 3902-3914.
[Bonini 2010] Bonini, C.; Chiummiento, L.; De Bonis, M.; Di Blasio, N.; Funicello, M.; Lupattelli, P.; Pandolfo, R.; Tramutola, F.; Berti, F. Synthesis of new thienyl ring containing HIV-1 protease inhibitors: promising preliminary pharmacological evaluation against recombinant HIV-1 proteases (2010), J. Med. Chem., 53, 1451-1457.
[Mahalingam 2010] Mahalingam, A.K.; Axelsson, L.; Ekegren, J.K.; Wannberg, J.; Kihlstroem, J.; Unge, T.; Wallberg, H.; Samuelsson, B.; Larhed, M.; Hallberg, A. HIV-1 protease inhibitors with a transition-state mimic comprising a tertiary alcohol: improved antiviral activity in cells (2010), J. Med. Chem., 53, 607-615.
[Dirauf 2010] Dirauf, P.; Meiselbach, H.; Sticht, H. Effects of the V82A and I54V mutations on the dynamics and ligand binding properties of HIV-1 protease (2010), J. Mol. Model., 16, 1577-1583.
[El Dine 2009] El Dine, R.S.; El Halawany, A.M.; Ma, C.M.; Hattori, M. Inhibition of the dimerization and active site of HIV-1 protease by secondary metabolites from the Vietnamese mushroom Ganoderma colossum (2009), J. Nat. Prod., 72, 2019-2023.
[Nalam 2010] Nalam, M.N.; Ali, A.; Altman, M.D.; Reddy, G.S.; Chellappan, S.; Kairys, V.; Ozen, A.; Cao, H.; Gilson, M.K.; Tidor, B.; Rana, T.M.; Schiffer, C.A. Evaluating the substrate-envelope hypothesis: structural analysis of novel HIV-1 protease inhibitors designed to be robust against drug resistance (2010), J. Virol., 84, 5368-5378.
[Kumar 2010] Kumar, P.; Lodge, R.; Trudel, N.; Ouellet, M.; Ouellette, M.; Tremblay, M.J. Nelfinavir, an HIV-1 protease inhibitor, induces oxidative stress-mediated, caspase-independent apoptosis in Leishmania amastigotes (2010), PLoS Negl. Trop. Dis., 4, e642.
[Hilton 2010] Hilton, B.J.; Wolkowicz, R. An Assay to Monitor HIV-1 Protease Activity for the Identification of Novel Inhibitors in T-Cells (2010), PLoS ONE, 5, e10940.
[Rhee 2010] Rhee, S.Y.; Taylor, J.; Fessel, W.J.; Kaufman, D.; Towner, W.; Troia, P.; Ruane, P.; Hellinger, J.; Shirvani, V.; Zolopa, A.; Shafer, R.W. HIV-1 protease mutations and protease inhibitor cross-resistance (2010), Antimicrob. Agents Chemother., 54, 4253-4261.
[Ali 2010] Ali, A.; Reddy, G.S.; Nalam, M.N.; Anjum, S.G.; Cao, H.; Schiffer, C.A.; Rana, T.M. Structure-based design, synthesis, and structure-activity relationship studies of HIV-1 protease inhibitors incorporating phenyloxazolidinones (2010), J. Med. Chem., 53, 7699-7708.
[Ghosh 2011] Ghosh, A.K.; Chapsal, B.D.; Baldridge, A.; Steffey, M.P.; Walters, D.E.; Koh, Y.; Amano, M.; Mitsuya, H. Design and synthesis of potent HIV-1 protease inhibitors incorporating hexahydrofuropyranol-derived high affinity P2 ligands: structure-activity studies and biological evaluation (2011), J. Med. Chem., 54, 622-634.
[Ganguly 2011] Ganguly, A.K.; Alluri, S.S.; Caroccia, D.; Biswas, D.; Wang, C.H.; Kang, E.; Zhang, Y.; McPhail, A.T.; Carroll, S.S.; Burlein, C.; Munshi, V.; Orth, P.; Strickland, C. Design, synthesis, and X-ray crystallographic analysis of a novel class of HIV-1 protease inhibitors (2011), J. Med. Chem., 54, 7176-7183.
[Tie 2012] Tie, Y.; Wang, Y.F.; Boross, P.I.; Chiu, T.Y.; Ghosh, A.K.; Tozser, J.; Louis, J.M.; Harrison, R.W.; Weber, I.T. Critical differences in HIV-1 and HIV-2 protease specificity for clinical inhibitors (2012), Protein Sci., 21, 339-350.
[Agniswamy 2019] Agniswamy, J.; Kneller, D.W.; Brothers, R.; Wang, Y.F.; Harrison, R.W.; Weber, I.T. Highly drug-resistant HIV-1 protease mutant PRS17 shows enhanced binding to substrate analogues (2019), ACS Omega, 4, 8707-8719 .
[Lv 2017] Lv, Y.; Li, J.; Fang, J.; Jiao, X.; Yan, L.; Shan, B. Systematic profiling of substrate binding response to multidrug-resistant mutations in HIV-1 protease Implication for combating drug resistance (2017), J. Mol. Graph. Model., 74, 83-88 .
[De Gassart 2016] De Gassart, A.; Bujisic, B.; Zaffalon, L.; Decosterd, L.A.; Di Micco, A.; Frera, G.; Tallant, R.; Martinon, F. An inhibitor of HIV-1 protease modulates constitutive eIF2alpha dephosphorylation to trigger a specific integrated stress response (2016), Proc. Natl. Acad. Sci. USA, 113, E117-E126 .